Organism: Escherichia coli K-12 MG1655
Source: EcoCyc 27.1

Steps:
1. ATP + dCMP => ADP + dCDP (EC 2.7.4.25, 2.7.4.14, 2.7.4.13)
   enzyme: dCMP kinase, encoded by cmk (b0910); Km dUMP 1460 µM, dCMP 94 µM; evidence: experimental, PMID 7836281, 8576266, 11827479, 17542990
2. dCDP + ATP => dCTP + ADP (EC 2.7.4.6)
   enzyme: dCDP kinase, encoded by adk (b0474); evidence: experimental, PMID 8650159
   enzyme: dCDP kinase, encoded by ndk (b2518); evidence: computational, PMID 4364654. Note: This reaction was demonstrated using enzyme purified from Salmonella enterica serovar Typhimurium (Salmonella typhimurium) [PMID 4364654].
3. dTMP + ATP => dTDP + ADP (EC 2.7.4.12, 2.7.4.13, 2.7.4.9)
   enzyme: dTMP kinase, encoded by tmk (b1098); cofactors: Mg2+; inhibited by dCTP, ATP, Na+, K+, 5-iodo-2'-dUMP (competitive), dTTP, ammonium, dUMP (competitive); Km dUMP 450 µM, dTMP 13 µM, 3'-azido-3'-deoxythymidine 5'-phosphate 30 µM, dTMP 2.7 µM, ATP 8 µM, ATP 40 µM, dTMP 15 µM; kcat 3'-azido-3'-deoxythymidine 5'-phosphate 6 /s, dTMP 15 /s; evidence: experimental, PMID 6319360, 8631667, 9521686, 9696781, 10491164, 34180142, 34280002. Note: The enzyme described in [PMID 4899016] was purified from E. coli B.  ATP is the best phosphoryl donor for the enzyme; CTP results in 24% of the activity compared to ATP [PMID 9696781].
4. dTDP + ATP => dTTP + ADP (EC 2.7.4.6)
   enzyme: dTDP kinase, encoded by adk (b0474); evidence: experimental, PMID 8650159
   enzyme: dTDP kinase, encoded by ndk (b2518); evidence: experimental, PMID 7730286

Genes (4): cmk, adk, ndk, tmk

The pathway described above is: pyrimidine deoxyribonucleotide phosphorylation

Identifier: PWY-7197
Pathway class: Metabolic Clusters; Pyrimidine Nucleotides Salvage
Linked pathways: thymidine -> transport

Summary:
General Background

Deoxyribonucleotides are synthesised de novo at the diphosphate level through reduction of the 2'-hydroxyl group of the corresponding ribonucleotides (see pyrimidine deoxyribonucleotides de novo biosynthesis I). This reduction is mediated by the key enzyme ribonucleoside-diphosphate reductase.

The de novo synthesis of ribonucleotides is very expensive, and organisms have adapted to salvage potential precursors from their environment. Since nucleotides can not be imported into the cell due to the negative charge of the phosphate groups, salvage is limited to free bases and nucleosides. 

Salvage is very important for many types of organisms and cells. It has been shown that in quiescent or terminally differentiated mammalian cells, resting in the G0 phase, ribonucleotide reductase is not produced due to a block during transcription and the cells rely on salvage for deoxyribonucleotides for DNA repair [PMID 3044582, 1696835]. 

The deoxyribonucleosides enter through the cell membrane by facilitated diffusion via a low affinity, high capacity, non-concentrative nucleoside carrier protein with a wide specificity, possessed by almost all animal cells [PMID 3048401]. The next step in the salvage pathway is the phosphorylation of the nucleosides to monophosphates. Once phosphorylation occurs, the nucleotides are trapped intracellularly due to their negative charge.

About This Pathway

As shown in the pathway pyrimidine deoxyribonucleosides salvage, the deoxyribonucleosides are imported into the cell and phosphorylated by deoxyribonucleoside kinases at the 5' position. The monophosphates are then phosphorylated further to form the triphosphates that are required for DNA synthesis, as described in this pathway. 

dTMP is phosphorylated to the diphosphate form by a specific dTMP kinase (EC 2.7.4.9), while dCMP is phosphorylated in eukaryotes by the bifunctional UMP/CMP kinase (EC 2.7.4.14) and in prokaryotes by a dedicated (d)CMP kinase (EC 2.7.4.25).

Both diphosphates, dUDP and dCDP, are phosphorylated to the triphosphate forms by the broad-substrate range nucleoside-diphosphate kinase (EC 2.7.4.6).
